Pathway figure: Synthesis and degradation of histamine: Histamine is formed by the decarboxylation of HIS by L-histidine decarboxylase (EC 4.1.1.22) found in many tissues
Paper: Histidine in Health and Disease: Metabolism, Physiological Importance, and Use as a Supplement. Milan Holeček. Nutrients. 2020 Mar;12(3):848. PMC7146355, F4

Caption: Synthesis and degradation of histamine: Histamine is formed by the decarboxylation of HIS by L-histidine decarboxylase (EC 4.1.1.22) found in many tissues. Released histamine is degraded to 1,4-methyl imidazoleacetic acid; the second pathway of histamine degradation is oxidation to imidazoleacetic acid. The metabolites are released in the urine or processed to other metabolites. 1, histidine decarboxylase; 2, histamine-N-methyltransferase; 3, monoamino oxidase; 4, aldehyde dehydrogenase; 5, diamino oxidase.
